Trim25 (tripartite motif-containing 25)
Rattus norvegicus, UbiBrowser, known E3 ligase substrates

E3 family: Other

Substrates (1):
- Nlrp1a (NLR family, pyrin domain containing 1A): In summary, TRIM25 exerts its cardioprotective effects by promoting the ubiquitination of NLRP1 in DOX-induced cardiomyocyte pyroptosis, which provides a novel therapeutic strategy for DOX-induced cardiotoxicity.; PMID 34313957
